The 4,6-dihydroxy-isophthalamide Multiple Stimuli Responsive Anionophore (MSR-A) Family (TC 1.D.303)

Transporter Classification Database family. Class 1: Channels/Pores; subclass 1.D: Non-Ribosomally Synthesized Channels.

The 4,6-dihydroxy-isophthalamide Multiple Stimuli Responsive Anionophore (MSR-A) Family

Artificial ion transport systems have emerged as an important class of compounds that promise applications in chemotherapeutics as anticancer agents or to treat channelopathies. Stimulus-responsive systems that offer spatiotemporally controlled activity for targeted applications remain rare. Ahmad et al. 2024 utilized dynamic hydrogen bonding interactions of a 4,6-dihydroxy-isophthalamide core to generate a modular platform enabling access to stimuli-responsive ion transporters that can be activated in response to a wide variety of external stimuli, including light, redox, and enzymes, with excellent OFF-ON activation profiles. Alkylation of the two free hydroxyl groups with stimulus-responsive moieties locks the amide bonds through intramolecular hydrogen bonding and hence makes them unavailable for anion binding and transport. Triggering using a particular stimulus to cleave both cages reverses the hydrogen bonding arrangement, to generate a highly preorganized anion binding cavity for efficient transmembrane transport. Integration of two cages that are responsive to orthogonal stimuli enables multi-stimuli activation, where both stimuli are required to trigger transport in an AND logic process. This strategy provides a facile method to post-functionalize the highly active transporter core with a variety of stimulus-responsive moieties for targeted activation with multiple triggers.

Stimulus-controlled anion binding and transport by synthetic receptors has been reported (de Jong et al. 2023). Artificial receptors for anionic species can mediate transmembrane transport. de Jong et al. give a full overview of the stimulus-controlled anion receptors that have been developed thus far, including their application in membrane transport. In addition to their potential operation as membrane carriers, the use of anion recognition motifs in forming responsive membrane-spanning channels is discussed. With this review article, de Jong et al. 2023 hope to increase interest in transmembrane transport among scientists working on host-guest complexes and dynamic functional systems.